edifenphos
Homo sapiens, Comparative Toxicogenomics Database, MeSH C002108

Edifenphos results in increased activity of protein:
- NR1I3 (PMID 28927721)

Edifenphos metabolite affects the activity of protein:
- TP53 (PMID 35435491)
